Reaction: Hexacyanoferrate(III) + Dihydro-5-azaorotic acid <-> Hexacyanoferrate(II) + 5-Azaorotic acid (SABIO-RK)
MetaNetX Reaction: MNXR130241

Saccharomyces cerevisiae: dihydroorotate dehydrogenase (fumarate) (EC 1.3.98.1), URA1 (P28272). Source: Catalytic properties of dihydroorotate dehydrogenase from Saccharomyces cerevisiae: studies on pH, alternate substrates, and inhibitors (PMID 10871048).
  - Dihydro-5-azaorotic acid + Hexacyanoferrate(III) => Hexacyanoferrate(II) + 5-Azaorotic acid; rate law Michaelis-Menten; pH 8, 25 °C; kcat/Km(Dihydro-5-azaorotic acid) 1.1e+06 ± 9e+04 M^-1 s^-1, concentration(Hexacyanoferrate(III)) 0.001 M, kcat 39 ± 0.9 s^-1, concentration(Dihydro-5-azaorotic acid) 0.002 M